Metabolic pathway engineering for peroxisomal 3-HP synthesis in K
A Rewired NADPH-Dependent Redox Shuttle for Testing Peroxisomal Compartmentalization of Synthetic Metabolic Pathways in Komagataella phaffii. Albert Fina, et al. Microorganisms. 2025 Jan;13(1). PMC11767246, F1

Metabolic pathway engineering for peroxisomal 3-HP synthesis in K. phaffii from various carbon sources. Heterologous and endogenous genes are presented in purple and black, respectively. MCR-C and MCR-N, C- and N-terminal domains of malonyl-CoA reductase, respectively; ACC, acetyl-CoA carboxylase; POS5, NADH kinase; IDP2 and IDP3, NADP-dependent isocitrate dehydrogenases isoenzymes; AOX, alcohol oxidase; PDC, pyruvate decarboxylase; ALD, acetaldehyde dehydrogenase; ACS, acetyl-CoA synthetase; YAT1,2 and CAT2, carnitine acetyl-transferases; FAS1,2, fatty acid synthases; FAA2, acyl-CoA synthetase; ANT1, ATP transporter; PXA1,2, ABC transporter family D; FALD, formaldehyde; Xu5P, xylulose-5-phosphate; G3P, glyceraldehyde-3-phosphate; DHA, dihydroxyacetone; DHAP, dihydroxyacetone phosphate; G6P, glucose-6-phosphate; GYC, glyoxylate cycle; Ac-carn, acetylcarnitine; MSA, malonate semialdehyde; 3-HP, 3-hydroxypropionic acid; αKG, α-ketoglutarate; FFA, free fatty acids; LCFA, long-chain fatty acids

Possible Homo sapiens genes, matched automatically to the figure's text: ACOX1, DECR1, TPO, ATP8A2, PDC, PNKD, SLC25A4, PRPF6, ACACA, BMS1, ACACB, PLA2G15, ACSS2, ACCS, SLC7A2, GIT2, TRPV5, AAT2, FAS, REG3A, ASAP2, MRPS30, PAPOLA, PDAP1, TUSC2, ASAP1
